Type: phenotype
Organism: Homo sapiens

Curated causal relations that act on it:
DNM1L (Dynamin-1-like protein) up-regulates [this phenotype] (indirect).
  Evidence (PMID 25486875; Homo sapiens): During fission, DRP1 is recruited from the cytosol to the outer mitochondrial membrane, where it assembles with FIS1 to constrict the mitochondrial tubule (2)
  Evidence (PMID 31063459; Mus musculus, podocyte): Mitochondrial fission is governed primarily by the cytoplasmic dynamin-related protein 1 (Drp1). Drp1 is a conserved dynamin GTPase superfamily protein that is translocated from its cytoplasmic pool to the outer mitochondrial membrane, where Drp1 then assembles into constrictive ring-like multimeric structures, ultimately driving mitochondrial fragmentation through a GTP-dependent mechanism We have also previously reported that ROCK1-mediated Drp1S600 phosphorylation resulted in enhanced mitochondrial fission in podocytes
  Evidence (PMID 17301055; Homo sapiens, HeLa cell): Mitotic phosphorylation of dynamin-related GTPase Drp1 participates in mitochondrial fission

FIS1 (Mitochondrial fission 1 protein) up-regulates [this phenotype] (indirect).
  Evidence (PMID 25486875; Homo sapiens): During fission, DRP1 is recruited from the cytosol to the outer mitochondrial membrane, where it assembles with FIS1 to constrict the mitochondrial tubule (2)

GDAP1 (Ganglioside-induced differentiation-associated protein 1) up-regulates [this phenotype] (indirect).
  Evidence (PMID 33610749; Homo sapiens): However, it remains elusive if additional proteins are involved in the regulation of mitochondrial fission, such as proposed fission factor GDAP1

MFF (Mitochondrial fission factor) up-regulates [this phenotype] (indirect).
  Evidence (PMID 33610749; Homo sapiens): These proteins include the classical mitochondrial fusion (MFN1, MFN2, and OPA1) and fission proteins (DRP1, MFF, FIS1, etc.) as well as several other proteins that are directly or indirectly involved in these processes (e.g. YME1L, OMA1, INF2, GDAP1, MIC13, etc.

OPA3 (Optic atrophy 3 protein) up-regulates [this phenotype] (indirect).
  Evidence (PMID 20372962; Homo sapiens): Optic atrophy 3 as a protein of the mitochondrial outer membrane induces mitochondrial fragmentation Together, these results indicate that OPA3, as an integral MOM protein, has a crucial role in mitochondrial fission, and provides a direct link between mitochondrial morphology and optic atrophy.

Regulated entity: Mitochondrial_fission
Identifier: SIGNOR-PH143